Caption: Chemical structures of other marine compounds combating cancer through mitochondrial pathway.
Paper: Marine Compounds, Mitochondria, and Malignancy: A Therapeutic Nexus. Sajad Fakhri, et al. Mar Drugs. 2022 Oct;20(10):625. PMC9604966, F5
Pathway figure: Marine Compounds, Mitochondria, and Malignancy: A Therapeutic Nexus
